Peptidoglycan recycling in Xylella fastidiosa (strain M12)

Class: Cell wall biogenesis

Member: Beta-hexosaminidase, gene nagZ (Xfasm12_1525), UniProt B0U3L0, EC 3.2.1.52
  Hydrolysis of terminal non-reducing N-acetyl-D-hexosamine residues in N-acetyl-beta-D-hexosaminides.
  Location: Cytoplasm
  Evidence for the pathway: by sequence model
